EPO receptor signaling
Bos taurus pathway, WikiPathways WP996
This pathway was inferred from Homo sapiens pathway WP581 with a 100.0% conversion rate.
Classified as: erythropoietin signaling pathway

The erythropoietin receptor is a 66 kDa peptide and is a member of the cytokine receptor family. The receptor is tyrosine phosphorylated upon binding by erythropoietin and associates with and activates the tyrosine kinase, JAK2, which activates different intracellular pathways including: Ras/MAP kinase, phosphatidylinositol 3-kinase and STAT transcription factors. The stimulated erythropoietin receptor appears to have a role in erythroid cell survival. Defects in the erythropoietin receptor may produce erythroleukemia and familial erythrocytosis. Source: Wikipedia

This pathway is based on ScienceSlides.

Interactions (the order is not curated; it follows the arrows of the diagram):
1. EPO -> EPOR
2. PTPRU -| JAK2
3. JAK2 -> P; P (2xSTAT1 complex)
4. P (GRB2:RAF1:SOS1:IRS2:JAK2:IRS1:RASA1 complex) -> MAP2K1
5. P -> P; P (STAT5B:STAT5A complex)
6. SOCS1:CISH complex -| JAK2
7. P -> P; P (2xSTAT3 complex)

Genes and proteins (26): EPOR, JAK2, SRC, PIK3CG, GRB2, EPO, SHC1, PDK1, STAT1, MAPK3, MAP2K1, MAP2K2, AKT1, MAPK1, SOCS1, STAT5B, CISH, STAT5A, STAT3, PTPRC, PTPRU, RAF1, SOS1, IRS2, IRS1, RASA1

References:
- Zhu Y et al. (1994) The molecular physiology of erythropoietin and the erythropoietin receptor. Curr Opin Hematol. PMID 9371269
- Lacombe C et al. (1999) The molecular biology of erythropoietin. Nephrol Dial Transplant. PMID 10334664